GNB5 (guanine nucleotide binding protein (G protein), beta 5)
Signalling relations curated in SPIKE. Organism: Homo sapiens.

Interacts with: MVD (IP) [PMID 16169070]; GNG7 (IP) [PMID 16189514]; NR6A1 (IP) [PMID 16169070]; OLFM2 (IP) [PMID 16169070]; EIF3J (IP) [PMID 16169070]; RGS9 [PMID 10051575]; PSD (IP) [PMID 16169070]; MCM2 (IP) [PMID 16169070]